MNXR155262: CDP-choline: diacylglycerol choline phosphotransferase (14:0/14:0)

Reaction: Phosphatidylcholine(14:0/14:0) (MNXM1093702) + CMP (MNXM1103302) = CDP-choline (MNXM1103046) + 1,2 ditetradecanoylglycerol (MNXM2902)
Not balanced or not checked.
Compounds:
- Phosphatidylcholine(14:0/14:0) (MNXM1093702; biggM:pc140)
- CMP (MNXM1103302; chebi:60377), C9H12N3O8P, charge -2, SMILES NC1=NC(=O)N([C@@H]2O[C@H](COP(=O)([O-])[O-])[C@@H](O)[C@H]2O)C=C1
- CDP-choline (MNXM1103046; chebi:58779), C14H25N4O11P2, charge -1, SMILES C[N+](C)(C)CCOP(=O)([O-])OP(=O)([O-])OC[C@H]1O[C@@H](N2C=CC(N)=NC2=O)[C@H](O)[C@@H]1O
- 1,2 ditetradecanoylglycerol (MNXM2902; chebi:83320), C31H60O5, charge 0, SMILES CCCCCCCCCCCCCC(=O)OCC(CO)OC(=O)CCCCCCCCCCCCC

The same reaction in each source database:
- BiGG CHOPT_MYRS_MYRS_c (CDP-choline: diacylglycerol choline phosphotransferase (14:0/14:0)): CMP C9H12N3O8P + H+ + Phosphatidylcholine(14:0/14:0) = 1,2-Diacyl-sn-glycerol (ditetradecanoyl, n-C14:0) + CDPcholine C14H25N4O11P2
